Organism: Mus musculus
Source: TRRUST v2
Content: regulatory links found by sentence-based text mining and checked by hand

Targets, direction not stated (1):
- Csn2 (casein beta): PMID 12060651

Transcription factor: Prl (prolactin)
